CMP-legionaminate biosynthesis II (MetaCyc pathway; reactions matched in BKMS-react)

1. 2,4-diacetamido-2,4,6-trideoxy-alpha-D-mannopyranose + phosphoenolpyruvate + H2O = N,N'-diacetyllegionaminate + phosphate
   enzyme: N,N'-diacetyllegionaminate synthase (EC 2.5.1.101)
   note: natural substrates
   ids: MetaCyc RXN-12238; BRENDA BR50301
2. CTP + N,N'-diacetyllegionaminate = CMP-N,N'-diacetyllegionaminate + diphosphate
   enzyme: CMP-N,N'-diacetyllegionaminic acid synthase (EC 2.7.7.82)
   note: natural substrates
   ids: MetaCyc RXN-12239; BRENDA BR50311
3. UDP-N,N'-diacetylbacillosamine + H2O = UDP + 2,4-diacetamido-2,4,6-trideoxy-D-mannopyranose
   enzyme: UDP-N,N'-diacetylbacillosamine 2-epimerase (hydrolysing) (EC 3.2.1.184)
   note: natural substrates
   ids: MetaCyc RXN-13574; BRENDA BR50320
Gene names in square brackets are Swiss-Prot proteins with that EC number.